Organism: Citrobacter koseri (strain ATCC BAA-895 / CDC 4225-83 / SGSC4696)

Sub-pathway: oxaloacetate from (S)-malate (quinone route)
Step 1 of 1: Probable malate:quinone oxidoreductase, gene mqo (CKO_00565), UniProt A8AE07, EC 1.1.5.4
  (S)-malate + a quinone = a quinol + oxaloacetate [RHEA:46012]
  Cofactors: FAD
  Evidence for the pathway: by sequence model

Pathway: tricarboxylic acid cycle (carbohydrate metabolism) in Citrobacter koseri (strain ATCC BAA-895 / CDC 4225-83 / SGSC4696).
